MNXR168026: reaction in the MetaNetX namespace

Reaction: ethanolamine (MNXM218) + 1-(1Z-octadecenyl)-2-(5Z,8Z,11Z,14Z-eicosatetraenoyl)-sn-glycero-3-phospho-L-serine (MNXM79550) = 1-(1Z-octadecenyl)-2-(5Z,8Z,11Z,14Z- eicosatetraenoyl)-sn-glycero-3-phosphoethanolamine (MNXM72764) + L-serine (MNXM737787)
Mass and charge balanced.

The same reaction in each source database:
- Rhea 41604: 1-(1Z-octadecenyl)-2-(5Z,8Z,11Z,14Z- eicosatetraenoyl)-sn-glycero-3-phosphoethanolamine + L-serine = 1-(1Z-octadecenyl)-2-(5Z,8Z,11Z,14Z-eicosatetraenoyl)-sn-glycero-3-phospho-L-serine + ethanolamine
